Pathway figure: Hydroxytyrosol Alleviated Hypoxia-Mediated PC12 Cell Damage through Activating PI3K/AKT/mTOR-HIF-1A Signaling
Paper: Hydroxytyrosol Alleviated Hypoxia-Mediated PC12 Cell Damage through Activating PI3K/AKT/mTOR-HIF-1α Signaling. Xiaolin Li, et al. Oxid Med Cell Longev. 2022;2022:8673728. PMC9187455, F13

Caption: Hydroxytyrosol alleviated hypoxia-mediated PC12 cell damage through activating PI3K/AKT/mTOR-HIF-1α signaling pathway.
